Type: synthetic organic

Targets:
phosphatidylinositol-4,5-bisphosphate 3-kinase catalytic subunit alpha [PIK3CA] (inhibitor, inhibition; pKd 6.2; human; PMID 17462572)
phosphatidylinositol-4,5-bisphosphate 3-kinase catalytic subunit alpha [PIK3CA] (inhibitor, inhibition; pIC50 4.8; human; PMID 17462572)
phosphatidylinositol-4,5-bisphosphate 3-kinase catalytic subunit gamma [PIK3CG] (inhibitor, inhibition; pIC50 4.5; human; PMID 17462572)

Ligand: quinostatin